A compound

## Properties
  Formula: C22H26O11
  Exact mass: 466.1475
  Mol weight: 466.43

## Classification
  Phytochemical compounds > Terpenoids > Monoterpenoids (C10) > Iridoids
  Glycosides > O-glycosides > Iridoid glycosides

This compound is Agnuside.
KEGG compound C09765

## Cross-references
  CAS: 11027-63-7
  PubChem: 11953
  ChEBI: 2515
  KNApSAcK: C00003068
  J-GLOBAL: J924.701G
